8-Hydroxygeraniol (cpd17740) in ModelSEED biochemistry

formula C10H18O2, charge 0; SMILES C/C(=C\CC/C(C)=C/CO)CO; InChIKey PREUOUJFXMCMSJ-TXFIJWAUSA-N

Synonyms: (2E,6E)-2,6-dimethylocta-2,6-diene-1,8-diol; (6E)-8-hydroxygeraniol; (6E)-8-Hydroxygeraniol; (E)-8-hydroxygeraniol; 10-Hydroxygeraniol; 10-hydroxygeraniol; trans,trans-2,6-dimethyl-2,6-octadiene-1,8-diol

KEGG C17621; MetaCyc CPD-7857; ChEBI 64235

Formed in:
- O2 + Geraniol + Reduced flavoprotein <=> H2O + Oxidized flavoprotein + 8-Hydroxygeraniol (rxn14390, EC 1.14.13.152)
- NADPH + O2 + H+ + Geraniol => H2O + NADP + 8-Hydroxygeraniol (rxn24680, EC 1.14.13.152)
- O2 + Geraniol + Reduced flavin <=> H2O + H+ + Flavin + 8-Hydroxygeraniol (rxn41041, EC 1.14.14.83)
- O2 + Geraniol + reduced [NADPH--hemoprotein reductase] <=> H2O + H+ + 8-Hydroxygeraniol + oxidized [NADPH--hemoprotein reductase] (rxn50079)
Consumed in:
- 2 NADP + 8-Hydroxygeraniol <=> 2 NADPH + 2 H+ + 8-Oxogeranial (rxn14222, EC 1.1.1.324)
- NADP + 8-Hydroxygeraniol <=> NADPH + H+ + (6E)-8-Hydroxygeranial (rxn16766, EC 1.1.1.-, 1.1.1.324)
- NADP + 8-Hydroxygeraniol <=> NADPH + H+ + (6E)-8-oxogeraniol (rxn16768, EC 1.1.1.-, 1.1.1.324)
- 8-Hydroxygeraniol <=> UNKNOWN (rxn28395)
- NADP + 8-Hydroxygeraniol <=> NADPH + 3 H+ + 8-Oxogeranial (rxn31544, EC 1.1.1.71)
- NAD + 8-Hydroxygeraniol <=> NADH + 3 H+ + 8-Oxogeranial (rxn36098, EC 1.1.1.71)
- NAD + 8-Hydroxygeraniol <=> NADH + H+ + (6E)-8-Hydroxygeranial (rxn54561)
- NAD + 8-Hydroxygeraniol <=> NADH + H+ + (6E)-8-oxogeraniol (rxn54562)